ERK and PI3K activation and their crosstalk
Dissecting Major Signaling Pathways throughout the Development of Prostate Cancer. Henrique B. da Silva, et al. Prostate Cancer. 2013;2013:920612. PMC3657461, F5

Overview of ERK and PI3K activation and their crosstalk. The binding of the ligand to RTK dimerizes and activates the receptor, leading to the recruitment of multiple Grb2 and Shp2 molecules, which further leads to the binding of a second anchoring protein Gab1 to the complex and to the activation of Son of Sevenless (SOS). This event leads to the activation of Raf/Ras/MEK/ERK pathway. Once phosphorylated, ERKs also phosphorylate a great number of substrates present in both nucleus and cytoplasm. In the nucleus, ERK phosphorylates a series of transcription factors including Elk1, c-Fos, p53, Ets1/2, and c-Jun, each one acting as regulators of cell proliferation, differentiation, and morphogenesis. The recruitment and activation of Grb2 and Shp2 also leads to the recruitment of another docking protein, Gab1. Once phosphorylated, Gab1 recruits PI3K to the membrane, where it phosphorylates the inositol ring of PIP-2 into PIP-3. PIP-3 facilitates the phosphorylation of AKT, which in turn regulates the activity of p53 and BAD. Blue and red arrows indicate up- and downregulated proteins in PCa, respectively.

Possible Homo sapiens genes, matched automatically to the figure's text: GRB2, PTEN, HRAS, BAD, JUN
